phenolphthiocerol biosynthesis (MetaCyc pathway; reactions matched in BKMS-react)

- chorismate lyase (EC 4.1.3.40) [Escherichia coli K-12 ubiC]: chorismate = 4-hydroxybenzoate + pyruvate
   note: UbiC; natural substrates
   ids: KEGG R01302; MetaCyc CHORPYRLY-RXN; SABIO-RK 1517; BRENDA BR48792
- (4-hydroxyphenyl)alkanoate synthase (EC 2.3.1.261): 4-hydroxybenzoyl-[(4-hydroxyphenyl)alkanoate synthase] + 8 malonyl-CoA + 16 NADPH + 16 H+ = 17-(4-hydroxyphenyl)heptadecanoyl-[(4-hydroxyphenyl)alkanoate synthase] + 8 CO2 + 8 CoA + 16 NADP+ + 8 H2O
   note: natural substrates, generic, protein
   ids: MetaCyc RXN-17211; BRENDA BR51960,BS438109
- (phenol)carboxyphthiodiolenone synthase (EC 2.3.1.292): 3 malonyl-CoA + 2 (S)-methylmalonyl-CoA + 19-(4-hydroxyphenyl)-nonadecanoyl-[(phenol)carboxyphthiodiolenone synthase] + 5 NADPH = C37-(phenol)carboxyphthiodiolenone-[(phenol)carboxyphthiodiolenone synthase] + 5 CoA + 5 NADP+ + 5 CO2 + 2 H2O
   note: natural substrates, protein
   ids: MetaCyc RXN-17246; BRENDA BR52913
- (phenol)carboxyphthiodiolenone synthase (EC 2.3.1.292): 3 malonyl-CoA + 2 (S)-methylmalonyl-CoA + 17-(4-hydroxyphenyl)heptadecanoyl-[(phenol)carboxyphthiodiolenone synthase] + 5 NADPH = C35-(phenol)carboxyphthiodiolenone-[(phenol)carboxyphthiodiolenone synthase] + 5 CoA + 5 NADP+ + 5 CO2 + 2 H2O
   note: natural substrates, protein
   ids: MetaCyc RXN-17215; BRENDA BR52914
- (4-hydroxyphenyl)alkanoate synthase (EC 2.3.1.261): 4-hydroxybenzoyl-[4-hydroxyphenylalkanoate synthase] + malonyl-CoA + NADPH + H+ = 19-(4-hydroxyphenyl)nonadecanoyl-[4-hydroxyphenylalkanoate synthase] + coenzyme A + CO2 + NADP+ + H2O
   note: natural substrates, generic, protein
   ids: MetaCyc RXN-17236
-  (EC 3.1.2.M1): 17-(4-hydroxyphenyl)heptadecanoyl-[4-hydroxyphenylalkanoate synthase] + H2O = 17-(4-hydroxyphenyl)heptadecanoate + holo-[4-hydroxyphenylalkanoate synthase] + H+
   note: natural substrates, generic, protein
   ids: MetaCyc RXN-17212
-  (EC 2.1.1.M12): S-adenosyl-L-methionine + C34-phenolphthiotriol A = C35-phenolphthiocerol A + S-adenosyl-L-homocysteine + H+
   note: natural substrates
   ids: MetaCyc RXN-17233
-  (EC 2.1.1.M12): S-adenosyl-L-methionine + C36-phenolphthiotriol A = C37-phenolphthiocerol A + S-adenosyl-L-homocysteine + H+
   note: natural substrates
   ids: MetaCyc RXN-17306
-  (EC 1.1.1.M11): C34-phenolphthiotriol A + NADP+ = C34-phenolphthiodiolone A + NADPH + H+
   note: natural substrates
   ids: MetaCyc RXN-17234
-  (EC 3.1.2.M1): C35-phenolcarboxyphthiodiolenone-[(phenol)carboxyphthiodiolenone synthase] + H2O = C35-phenolcarboxyphthiodiolenone + holo-[(phenol)carboxyphthiodiolenone synthase] + H+
   note: natural substrates, protein
   ids: MetaCyc RXN-17261
-  (EC 3.1.2.M1): C37-phenolcarboxyphthiodiolenone-[(phenol)carboxyphthiodiolenone synthase] + H2O = C37-phenolcarboxyphthiodiolenone + holo-[(phenol)carboxyphthiodiolenone synthase] + H+
   note: natural substrates, protein
   ids: MetaCyc RXN-17263
-  (EC 1.1.1.M11): C36-phenolphthiotriol A + NADP+ = C36-phenolphthiodiolone A + NADPH + H+
   note: natural substrates
   ids: MetaCyc RXN-17305
- no enzyme assigned; 4-hydroxybenzoate adenylyltransferase FadD22 (EC 6.2.1.50): ATP + 4-hydroxybenzoate = 4-hydroxybenzoyl-adenylate + diphosphate
   note: natural substrates
   ids: MetaCyc RXN-17209; BRENDA BR52173
-  (EC 3.1.2.M1): 19-(4-hydroxyphenyl)nonadecanoyl-[4-hydroxyphenylalkanoate synthase] + H2O = 19-(4-hydroxyphenyl)nonadecanoate + holo-[4-hydroxyphenylalkanoate synthase] + H+
   note: natural substrates, generic, protein
   ids: MetaCyc RXN-17237
- 4-hydroxyphenylalkanoate adenylyltransferase FadD29 (EC 6.2.1.51); no enzyme assigned: ATP + 17-(4-hydroxyphenyl)heptadecanoate = diphosphate + 17-(4-hydroxyphenyl)heptadecanoyl-adenylate
   note: natural substrates
   ids: MetaCyc RXN-17213; BRENDA BR52260
- 4-hydroxybenzoate adenylyltransferase FadD22 (EC 6.2.1.50); no enzyme assigned: 4-hydroxybenzoyl-adenylate + holo-[4-hydroxyphenylalkanoate synthase] = AMP + 4-hydroxybenzoyl-[4-hydroxyphenylalkanoate synthase]
   note: natural substrates, generic, protein
   ids: MetaCyc RXN-17210; BRENDA BR52174
-  (EC 1.1.1.M10): C34-phenolphthiodiolone A + NADP+ = C34-phenolphthiodiolenone A + NADPH + H+
   note: natural substrates
   ids: MetaCyc RXN-17235
-  (EC 4.1.1.M4): C35-phenolcarboxyphthiodiolenone + H+ = C34-phenolphthiodiolenone A + CO2
   note: natural substrates
   ids: MetaCyc RXN-17262
- no enzyme assigned; 4-hydroxyphenylalkanoate adenylyltransferase FadD29 (EC 6.2.1.51): 17-(4-hydroxyphenyl)heptadecanoyl-adenylate + holo-[(phenol)carboxyphthiodiolenone synthase] = AMP + 17-(4-hydroxyphenyl)heptadecanoyl-[(phenol)carboxyphthiodiolenone synthase]
   note: natural substrates, protein
   ids: MetaCyc RXN-18538; BRENDA BR52261
- no enzyme assigned; 4-hydroxyphenylalkanoate adenylyltransferase FadD29 (EC 6.2.1.51): 19-(4-hydroxyphenyl)nonadecanoyl-adenylate + holo-[(phenol)carboxyphthiodiolenone synthase] = AMP + 19-(4-hydroxyphenyl)nonadecanoyl-[(phenol)carboxyphthiodiolenone synthase]
   note: natural substrates, protein
   ids: MetaCyc RXN-18536; BRENDA BR52263
-  (EC 4.1.1.M4): C37-phenolcarboxyphthiodiolenone + H+ = C36-phenolphthiodiolenone A + CO2
   note: natural substrates
   ids: MetaCyc RXN-17264
-  (EC 1.1.1.M10): C36-phenolphthiodiolone A + NADP+ = C36-phenolphthiodiolenone A + NADPH + H+
   note: natural substrates
   ids: MetaCyc RXN-17304
- 4-hydroxyphenylalkanoate adenylyltransferase FadD29 (EC 6.2.1.51); no enzyme assigned: ATP + 19-(4-hydroxyphenyl)nonadecanoate = diphosphate + 19-(4-hydroxyphenyl)nonadecanoyl-adenylate
   note: natural substrates
   ids: MetaCyc RXN-17238; BRENDA BR52262
Gene names in square brackets are Swiss-Prot proteins with that EC number.